Ankrah2021 - Genome scale metabolic model of Drosophila gut microbe Lactobacillus brevis (BioModels MODEL2002040005): UDP-N-Acetyl-D-Glucosamine Biosynthesis I
Organism: Levilactobacillus brevis
4 reactions and 4 genes.

1. Glutamine-fructose-6-phosphate transaminase, EC 2.6.1.16
   D-Fructose 6-phosphate + L-Glutamine <-> D-Glucosamine 6-phosphate + L-Glutamate  (cytoplasm)
   Genes: LbDm2_0579

2. Phosphoglucosamine mutase, EC 5.4.2.10
   D-Glucosamine 6-phosphate <-> D-Glucosamine1-phosphate  (cytoplasm)
   Genes: LbDm2_0578 or LbDm2_1460

3. Glucosamine-1-phosphate N-acetyltransferase, EC 2.3.1.157
   Acetyl-CoA + D-Glucosamine1-phosphate -> N-Acetyl-D-glucosamine 1-phosphate + CoA + H+  (cytoplasm)
   Genes: LbDm2_2327

4. UDP-N-acetylglucosamine diphosphorylase, EC 2.7.7.23, 2.7.7.27
   N-Acetyl-D-glucosamine 1-phosphate + H+ + UTP <-> Diphosphate + UDP-N-acetyl-D-glucosamine  (cytoplasm)
   Genes: LbDm2_2327